MNXR196320: 4-coumaroyl-CoA:malonyl-CoA 4-coumaryltransferase (bisdemethoxycurcumin-forming)

Reaction: malonyl-CoA (MNXM1106093) + 2 (E)-4-coumaroyl-CoA (MNXM1363816) + H(+) (MNXM1) + H2O (WATER) = bisdemethoxycurcumin (MNXM1371965) + 2 CO2 (MNXM13) + 3 CoA (MNXM727276)
Mass and charge balanced.
Compounds:
- malonyl-CoA (MNXM1106093; chebi:57384), C24H33N7O19P3S, charge -5, SMILES CC(C)(COP(=O)([O-])OP(=O)([O-])OC[C@H]1O[C@@H](N2C=NC3=C2N=CN=C3N)[C@H](O)[C@@H]1OP(=O)([O-])[O-])[C@@H](O)C(=O)NCCC(=O)NCCSC(=O)CC(=O)[O-]
- (E)-4-coumaroyl-CoA (MNXM1363816; chebi:85008), C30H38N7O18P3S, charge -4, SMILES CC(C)(COP(=O)([O-])OP(=O)([O-])OC[C@H]1O[C@@H](N2C=NC3=C2N=CN=C3N)[C@H](O)[C@@H]1OP(=O)([O-])[O-])[C@@H](O)C(=O)NCCC(=O)NCCSC(=O)/C=C/C1=CC=C(O)C=C1
- H(+) (MNXM1; mnx:PROTON), H, charge 1, SMILES [H+]
- H2O (WATER; mnx:WATER), H2O, charge 0, SMILES [H]O[H]
- bisdemethoxycurcumin (MNXM1371965; chebi:71045), C19H16O4, charge 0, SMILES O=C(/C=C/C1=CC=C(O)C=C1)CC(=O)/C=C/C1=CC=C(O)C=C1
- CO2 (MNXM13; chebi:16526), CO2, charge 0, SMILES O=C=O
- CoA (MNXM727276; chebi:57287), C21H32N7O16P3S, charge -4, SMILES CC(C)(COP(=O)([O-])OP(=O)([O-])OC[C@H]1O[C@@H](N2C=NC3=C2N=CN=C3N)[C@H](O)[C@@H]1OP(=O)([O-])[O-])[C@@H](O)C(=O)NCCC(=O)NCCS
EC numbers: 2.3.1.211 (bisdemethoxycurcumin synthase)

The same reaction in each source database:
- ModelSEED rxn40092 (4-coumaroyl-CoA:malonyl-CoA 4-coumaryltransferase (bisdemethoxycurcumin-forming); curcuminoid synthase): H2O + H+ + Malonyl-CoA + 2 4-Coumaroyl-CoA = 3 CoA + 2 CO2 + Bisdemethoxycurcumin
